glucosinolate biosynthesis from tetrahomomethionine

Source: MetaCyc pathway diagram

Identifier: PWYQT-4473

Processes:
1. 2 a reduced [NADPH-hemoprotein reductase] + 2 O2 + L-tetrahomomethionine => 3 H2O + 2 an oxidized [NADPH-hemoprotein reductase] + (E)-7-(methyltsulfanyl)heptanal oxime + CO2
   catalysed by: CYP79F1
2. O2 + (E)-7-(methyltsulfanyl)heptanal oxime + a reduced [NADPH-hemoprotein reductase] => H2O + an oxidized [NADPH-hemoprotein reductase] + 1-(methylsulfanyl)-7-aci-nitroheptane
3. 1-(methylsulfanyl)-7-aci-nitroheptane + glutathione => (E)-1-(glutathion-S-yl)-N-hydroxy-ω-(methylsulfanyl)heptan-1-imine + H2O
4. H2O + (E)-1-(glutathion-S-yl)-N-hydroxy-ω-(methylsulfanyl)heptan-1-imine => (E)-1-(L-cysteinylglycin-S-yl)-N-hydroxy-ω-(methylsulfanyl)heptan-1-imine + glu
   catalysed by: AT4G30530
5. (E)-1-(L-cysteinylglycin-S-yl)-N-hydroxy-ω-(methylsulfanyl)heptan-1-imine + H2O => gly + (E)-1-(L-cystein-S-yl)-N-hydroxy-ω-(methylsulfanyl)heptan-1-imine
6. (E)-1-(L-cystein-S-yl)-N-hydroxy-ω-(methylsulfanyl)heptan-1-imine + H2O => pyruvate + ammonium + (E)-N-hydroxy-7-(methylsulfanyl)heptimidothioate
   catalysed by: AT2G20610
7. H2O + (E)-1-(L-cysteinylglycin-S-yl)-N-hydroxy-ω-(methylsulfanyl)heptan-1-imine => L-seryl-glycine + (E)-N-hydroxy-7-(methylsulfanyl)heptimidothioate
   catalysed by: AT2G20610
8. (E)-N-hydroxy-7-(methylsulfanyl)heptimidothioate + UDP-α-D-glucose => 6-(methylsulfanyl)hexyl-desulfoglucosinolate + UDP + H+
   catalysed by: UGT74B1
9. PAPS + 6-(methylsulfanyl)hexyl-desulfoglucosinolate => 6-(methylthio)hexyl-glucosinolate + H+ + 3',5'-ADP
   catalysed by: AtST5c; AtST5b
10. O2 + 6-(methylthio)hexyl-glucosinolate + NADPH + H+ => H2O + NADP+ + 6-methylsulfinylhexyl-glucosinolate
   catalysed by: glucosinolate S-oxygenase 4; glucosinolate S-oxygenase 3; glucosinolate S-oxygenase 1; glucosinolate S-oxygenase 2
